Organism: Homo sapiens

Regulation collected from pathway and interaction resources:
EZH2 (Histone-lysine N-methyltransferase EZH2) represses transcription of [this gene product] [TransmiR; PMID 25264103, 25542019, 25595591]
ZEB1 (Zinc finger E-box-binding homeobox 1) represses transcription of [this gene product] [TransmiR; PMID 18829540, 22908280, 25178837]
GRHL2 (Grainyhead-like protein 2 homolog) induces transcription of [this gene product] [TransmiR; PMID 26887977, 26933170]
HDAC4 (Histone deacetylase 4) activates (majority of sources) or inhibits [this gene product] [TransmiR; PMID 21837748, 24830600]
SNAI2 (Zinc finger protein SNAI2) represses transcription of [this gene product] [TransmiR; PMID 22370643, 23447531]
SP1 (Transcription factor Sp1) activates (majority of sources) or inhibits [this gene product] [TransmiR; PMID 24627491, 27550813]
TP73 (Tumor protein p73) induces transcription of [this gene product] [TransmiR; PMID 21917857, 25972084]
ZEB2 (Zinc finger E-box-binding homeobox 2) represses transcription of [this gene product] [TransmiR; PMID 18829540, 22908280]
AKT2 (RAC-beta serine/threonine-protein kinase) regulates transcription of [this gene product] [TransmiR; PMID 22809628]
ASCL2 (Achaete-scute homolog 2) represses transcription of [this gene product] [TransmiR; PMID 25371200]
BMP4 (Bone morphogenetic protein 4) induces transcription of [this gene product] [TransmiR; PMID 20621051]
DNMT1 (DNA (cytosine-5)-methyltransferase 1) represses transcription of [this gene product] [TransmiR; PMID 25595591]
EED (Polycomb protein EED) represses transcription of [this gene product] [TransmiR; PMID 25264103]
FOXF2 (Forkhead box protein F2) represses transcription of [this gene product] [TransmiR; PMID 25798833]
FOXM1 (Forkhead box protein M1) represses transcription of [this gene product] [TransmiR; PMID 24918286]
FUS (RNA-binding protein FUS) induces transcription of [this gene product] [TransmiR; PMID 25004804]
GATA3 (Trans-acting T-cell-specific transcription factor GATA-3) represses transcription of [this gene product] [TransmiR; PMID 21403400]
GEMIN2 (Gem-associated protein 2) represses transcription of [this gene product] [TransmiR; PMID 18829540]
HDAC1 (Histone deacetylase 1) represses transcription of [this gene product] [TransmiR; PMID 25279705]
HDAC2 (Histone deacetylase 2) represses transcription of [this gene product] [TransmiR; PMID 23975430]
HNF4A (Hepatocyte nuclear factor 4-alpha) induces transcription of [this gene product] [TransmiR; PMID 24766136]
JUN (Transcription factor Jun) represses transcription of [this gene product] [TransmiR; PMID 27550813]
KDM5B (Lysine-specific demethylase 5B) represses transcription of [this gene product] [TransmiR; PMID 23759590]
KLF4 (Krueppel-like factor 4) induces transcription of [this gene product] [TransmiR; PMID 26341629]
KLF5 (Krueppel-like factor 5) induces transcription of [this gene product] [TransmiR; PMID 24126055]
MYB (Transcriptional activator Myb) induces transcription of [this gene product] [TransmiR; PMID 24067373]
NFKB1 (Nuclear factor NF-kappa-B p105 subunit) induces transcription of [this gene product] [TransmiR; PMID 23565224]
PELP1 (Proline-, glutamic acid- and leucine-rich protein 1) represses transcription of [this gene product] [TransmiR; PMID 23975430]
SCAF11 (Protein SCAF11) represses transcription of [this gene product] [TransmiR; PMID 18829540]
SIX1 (Homeobox protein SIX1) represses transcription of [this gene product] [TransmiR; PMID 22286765]
SMAD3 (SMAD family member 3) induces transcription of [this gene product] [TransmiR; PMID 22020340]
SNAI1 (Zinc finger protein SNAI1) represses transcription of [this gene product] [TransmiR; PMID 25178837]
TGFB1 (Transforming growth factor beta-1 proprotein) represses transcription of [this gene product] [TransmiR; PMID 18698484]
TP53 (Cellular tumor antigen p53) induces transcription of [this gene product] [TransmiR; PMID 21518799]
TP63 (Tumor protein 63) induces transcription of [this gene product] [TransmiR; PMID 21917857]
TWIST1 (Twist-related protein 1) represses transcription of [this gene product] [TransmiR; PMID 20473948]

Target: hsa-miR-200a-5p
Identifier: MIMAT0001620